# 4'-methoxyisoflavone 2'-hydroxylase
EC 1.14.14.89
Class: Oxidoreductases > Acting on paired donors, with incorporation or reduction of molecular oxygen > With reduced flavin or flavoprotein as one donor, and incorporation of one atom of oxygen into the other donor
Systematic name: formononetin,[reduced NADPH---hemoprotein reductase]:oxygen oxidoreductase (2'-hydroxylating)
Also called: CYP81E1 (gene name); CYP81E3 (gene name); CYP81E7 (gene name); isoflavone 2'-monooxygenase (ambiguous); isoflavone 2'-hydroxylase (ambiguous)

Reaction:
* formononetin + [reduced NADPH---hemoprotein reductase] + O2 = 2'-hydroxyformononetin + [oxidized NADPH---hemoprotein reductase] + H2O

Reactions in KEGG:
* Formononetin + [Reduced NADPH---hemoprotein reductase] + Oxygen <=> 2'-Hydroxyformononetin + [Oxidized NADPH---hemoprotein reductase] + H2O (R06560)

Substrates:
* formononetin; [reduced NADPH---hemoprotein reductase]; O2

Products:
* 2'-hydroxyformononetin; [oxidized NADPH---hemoprotein reductase]; H2O

Pathways:
* Isoflavonoid biosynthesis (map00943)
* Metabolic pathways (map01100)
* Biosynthesis of secondary metabolites (map01110)

Comment:
* A cytochrome P-450 (heme-thiolate) protein. Acts on isoflavones with a 4'-methoxy group, such as formononetin and biochanin A. Involved in the biosynthesis of the pterocarpin phytoalexins medicarpin and maackiain. EC 1.14.14.90, isoflavone 2'-hydroxylase, is less specific and acts on other isoflavones as well as 4'-methoxyisoflavones.

Orthologs:
* isoflavone/4'-methoxyisoflavone 2'-hydroxylase (CYP81E, K13260)

History:
* EC 1.14.14.89 created 1992 as EC 1.14.13.53, modified 2005, transferred 2018 to EC 1.14.14.89

References:
* Hinderer et al. Microsomal isoflavone 2'-hydroxylases and 3'-hydroxylases from chickpea (Cicer arietinum L) cell-suspensions induced for pterocarpan phytoalexin formation. FEBS Lett 214:101-106 (1987)
* Akashi T et al. CYP81E1, a cytochrome P450 cDNA of licorice (Glycyrrhiza echinata L.), encodes isoflavone 2'-hydroxylase. Biochem Biophys Res Commun 251:67-70 (1998) PMID:9790908
* Liu CJ et al. Regiospecific hydroxylation of isoflavones by cytochrome p450 81E enzymes from Medicago truncatula. Plant J 36:471-84 (2003) PMID:14617078
